Sodium Selenite
organism not stated, Comparative Toxicogenomics Database, MeSH D018038

Interactions in context:
- TXNRD1 protein results in increased reduction of Sodium Selenite (PMID 20457604)
